Text mining of the figure suggests these Homo sapiens genes: TNF, NFKBIA, IRF3, FOS, FOSB, FOSL2, JUN, JUNB, FOSL1, JUND, ASS1

Caption: The mechanisms of MGF360-12L-mediated antagonism of IFN-I-dependent signaling in poly (I: C) or TNFα stimulated cells. MGF360-12L interferes with the nuclear translocation of NF-κB induced by poly (I: C) or TNFα by competitively inhibiting the interaction of p65 with nuclear transport proteins. MGF360-12L might suppress the induction of IFN-I in host cells via this mechanism. These findings revealed a novel strategy and insight for ASFV to evade the host innate immune response.
Paper: African Swine Fever Virus MGF360-12L Inhibits Type I Interferon Production by Blocking the Interaction of Importin α and NF-κB Signaling Pathway. Yisha Zhuo, et al. Virol Sin. 2021 Apr;36(2):176-186. PMC7606853, F6
Pathway figure: Mechanisms of MGF360-12L-mediated antagonism of IFN-I-dependent signaling in poly (I: C) or TNFA stimulated cells
